(Z)-4-(2-Hydroxy-5-sulfonatophenyl)-2-oxo-3-butenoate
KEGG compound C16198

## Properties
- Formula: C10H8O7S
- Exact mass: 271.9991
- Mol weight: 272.23

## Reactions
- 1,2-Dihydroxynaphthalene-6-sulfonate + Oxygen <=> (Z)-4-(2-Hydroxy-5-sulfonatophenyl)-2-oxo-3-butenoate (R07684, EC 1.13.11.-)
- (Z)-4-(2-Hydroxy-5-sulfonatophenyl)-2-oxo-3-butenoate + 2 H2O <=> 5-Sulfosalicylate + Pyruvate (R07685)

## Pathways
- Naphthalene degradation (map00626)

## Cross-references
- PubChem: 47205506
- NIKKAJI: J2.798.799K
